di-(4-aminophenyl)ether
Homo sapiens, Comparative Toxicogenomics Database, MeSH C015126

Di-(4-aminophenyl)ether results in increased expression of mRNA:
- CYP2B6 (PMID 36356836)

Di-(4-aminophenyl)ether results in increased expression of protein:
- H2AX (PMID 38906436)

Effects on cell and tissue processes:
- di-(4-aminophenyl)ether results in increased DNA catabolic process, endonucleolytic, in Bronchi, Epithelial Cells, Cell Line, Transformed (PMID 38906436)
